epigallocatechin gallate
Danio rerio, Comparative Toxicogenomics Database, MeSH C045651

Interactions in context:
- epigallocatechin gallate affects the reaction [bisphenol A results in increased expression of ESR2B mRNA] (PMID 31126002)
- epigallocatechin gallate affects the reaction [bisphenol A results in increased expression of HAND2 mRNA] (PMID 31126002)
- epigallocatechin gallate inhibits the reaction [bisphenol A results in increased expression of KAT6A mRNA] (PMID 31126002)

Effects on cell and tissue processes:
- epigallocatechin gallate affects the reaction [bisphenol A affects heart development], in Embryo, Nonmammalian, Heart (PMID 31126002)
- epigallocatechin gallate affects the reaction [bisphenol A results in increased histone H3-K9 acetylation], in Embryo, Nonmammalian (PMID 31126002)
- epigallocatechin gallate inhibits the reaction [bisphenol A affects histone H3-K9 acetylation], in Embryo, Nonmammalian (PMID 33672782)
- epigallocatechin gallate affects the reaction [bisphenol A results in increased histone H4-K12 acetylation], in Embryo, Nonmammalian (PMID 31126002)
- epigallocatechin gallate inhibits the reaction [[bisphenol A results in increased lysine-acetylated histone binding] which binds to ESR2B promoter], in Embryo, Nonmammalian (PMID 33672782)
- epigallocatechin gallate inhibits the reaction [[bisphenol A results in increased lysine-acetylated histone binding] which binds to HAND2 promoter], in Embryo, Nonmammalian (PMID 33672782)
- epigallocatechin gallate inhibits the reaction [[bisphenol A results in increased lysine-acetylated histone binding] which binds to KAT6A promoter], in Embryo, Nonmammalian (PMID 33672782)
